Pathway figure: Bioprinting Neural Systems to Model Central Nervous System Diseases
Paper: Bioprinting Neural Systems to Model Central Nervous System Diseases. Boning Qiu, et al. Adv Funct Mater. 2020 Oct 28;30(44):1910250. PMC8444304, F3

Caption: The circuitry of the basal ganglia. The nigrostriatal pathway is the main neuronal pathway degenerated in Parkinson's disease and is composed by midbrain substantia nigra (SN) dopamine neurons that project toward GABA medium spiny neurons in the striatum (STR). The nigrostriatal pathway is itself embedded in a broader circuitry: the basal ganglia. Within basal ganglia, each neuronal cluster can exert excitatory (with glutamate neurons), inhibitory (with GABAergic neurons), or modulatory (with dopamine neurons) action. SNc: substantia nigra pars compacta; SNr: substantia nigra pars reticulata; STN: subthalamic nucleus; GPe: globus pallidus external; and GPi: globus pallidus internal.
